myotubularin-related protein 9
KEGG ortholog K18084
Symbol: MTMR9

Functional classification:
  KEGG Orthology (KO) > Brite Hierarchies > Protein families: metabolism > Protein phosphatases and associated proteins
  Protein phosphatases and associated proteins > Protein tyrosine phosphatases (PTPs) > Class I PTPs (Dual specificity phosphatases) > Myotubularins

Genes in model organisms:
  Homo sapiens (human): MTMR9
  Mus musculus (house mouse): Mtmr9
  Drosophila melanogaster (fruit fly): CG5026
  Caenorhabditis elegans (nematode): mtm-9
  Rattus norvegicus (rat): Mtmr9
  Danio rerio (zebrafish): zgc:154055, mtmr9

References:
  Zou J et al. MTMR9 increases MTMR6 enzyme activity, stability, and role in apoptosis. J Biol Chem 284:2064-71 (2009) doi:10.1074/jbc.M804292200
